# lanosterol D24-reductase
KEGG reaction R05703

Equation:
Lathosterol + NADP+ <=> 5alpha-Cholesta-7,24-dien-3beta-ol + NADPH + H+

Compounds:
* NADPH (C00005, C21H30N7O17P3)
* NADP+ (C00006, C21H29N7O17P3)
* H+ (C00080, H)
* Lathosterol (C01189, C27H46O)
* 5alpha-Cholesta-7,24-dien-3beta-ol (C05439, C27H44O)

Substrate-product pairs:
* NADPH / NADP+ (RC00001)
* Lathosterol / 5alpha-Cholesta-7,24-dien-3beta-ol (RC00522)

Pathways:
* Steroid biosynthesis (map00100)
* Metabolic pathways (map01100)

Enzymes:
* Delta24-sterol reductase (EC 1.3.1.72)

Orthologs:
* Delta24-sterol reductase (DHCR24, DWF1, K09828): human DHCR24; Arabidopsis DWF1

Cross-references:
* RHEA: 13688
